# Thujopsene
KEGG compound C09740
Also called: (-)-Thujopsene

[Properties]
* Formula: C15H24
* Exact mass: 204.1878
* Mol weight: 204.35

[Classification]
* Lipids > PR  Prenol lipids > PR01 Isoprenoids > PR0103 C15 isoprenoids (sesquiterpenes) > PR010386 Thujopsane sesquiterpenoids
* Phytochemical compounds > Terpenoids > Sesquiterpenoids (C15) > Others

[Cross-references]
* CAS: 470-40-6
* PubChem: 11928
* LIPIDMAPS: LMPR0103860001
* KNApSAcK: C00003194
* NIKKAJI: J34.327G
